MNXR191508: alpha(omega)-Dicarboxylic acid:CoA ligase (AMP-forming)

Reaction: omega-Carboxyacyl-CoA + diphosphate + AMP = ATP + CoA + malonate
Not balanced or not checked.
Compounds:
- omega-Carboxyacyl-CoA (MNXM1106094; seedM:cpd12270)
- diphosphate (MNXM11; chebi:33019), HO7P2, charge -3, SMILES [H]OP(=O)([O-])OP(=O)([O-])[O-]
- AMP (MNXM728294; chebi:456215), C10H12N5O7P, charge -2, SMILES NC1=NC=NC2=C1N=CN2[C@@H]1O[C@H](COP(=O)([O-])[O-])[C@@H](O)[C@H]1O
- ATP (MNXM3; chebi:30616), C10H12N5O13P3, charge -4, SMILES NC1=NC=NC2=C1N=CN2[C@@H]1O[C@H](COP(=O)([O-])OP(=O)([O-])OP(=O)([O-])[O-])[C@@H](O)[C@H]1O
- CoA (MNXM727276; chebi:57287), C21H32N7O16P3S, charge -4, SMILES CC(C)(COP(=O)([O-])OP(=O)([O-])OC[C@H]1O[C@@H](N2C=NC3=C2N=CN=C3N)[C@H](O)[C@@H]1OP(=O)([O-])[O-])[C@@H](O)C(=O)NCCC(=O)NCCS
- malonate (MNXM730881; chebi:15792), C3H2O4, charge -2, SMILES O=C([O-])CC(=O)[O-]
EC numbers: 6.2.1.23 (dicarboxylate--CoA ligase)

The same reaction in each source database:
- ModelSEED rxn06607 (alpha(omega)-Dicarboxylic acid:CoA ligase (AMP-forming); R04157): ATP + CoA + alpha,omega-Dicarboxylic acid = PPi + AMP + H+ + omega-Carboxyacyl-CoA
